lipoxin A4
Homo sapiens, Comparative Toxicogenomics Database, MeSH C040527

Lipoxin A4 analog results in decreased expression of protein:
- CXCL8, IL1B (PMID 21659618)

Lipoxin A4 results in increased activity of:
- FPR2 (PMID 12594298)

Lipoxin A4 analog results in decreased secretion of protein:
- IL1B (PMID 10377187)

Lipoxin A4 results in decreased phosphorylation of protein:
- PDGFRB (PMID 20709806)

Interactions in context:
- lipoxin A4 inhibits the reaction [Lipopolysaccharides results in increased expression of BAX protein] (PMID 23063943)
- lipoxin A4 inhibits the reaction [Lipopolysaccharides results in decreased expression of BCL2 protein] (PMID 23063943)
- lipoxin A4 analog inhibits the reaction [Lipopolysaccharides results in increased expression of CXCL8 mRNA] (PMID 12235371)
- lipoxin A4 analog inhibits the reaction [Lipopolysaccharides results in increased secretion of CXCL8 protein] (PMID 12235371)
- lipoxin A4 inhibits the reaction [3,4,5,3',4'-pentachlorobiphenyl results in increased secretion of CXCL8 protein] (PMID 27663891)
- lipoxin A4 inhibits the reaction [Lipopolysaccharides results in increased expression of CXCL8 mRNA] (PMID 23063943)
- lipoxin A4 inhibits the reaction [Lipopolysaccharides results in increased secretion of CXCL8 protein] (PMID 23063943)
- [Aspirin results in increased abundance of lipoxin A4] which results in increased expression of FPR2 (PMID 19597002)
- lipoxin A4 analog binds to and results in decreased activity of FPR2 protein (PMID 12594298)
- ICAM1 protein affects the susceptibility to lipoxin A4 (PMID 7602232)
- lipoxin A4 analog inhibits the reaction [TNF protein results in increased expression of IL1B mRNA] (PMID 10377187)
- lipoxin A4 analog inhibits the reaction [TNF protein results in increased secretion of IL1B protein] (PMID 10377187)
- lipoxin A4 inhibits the reaction [TNF protein results in increased secretion of IL1B protein] (PMID 10377187)
- lipoxin A4 inhibits the reaction [3,4,5,3',4'-pentachlorobiphenyl results in increased secretion of IL6 protein] (PMID 27663891)
- lipoxin A4 affects the reaction [PDGFB protein results in increased phosphorylation of PDGFRB protein] (PMID 12223454)
- PDGFB protein promotes the reaction [lipoxin A4 results in decreased phosphorylation of PDGFRB protein] (PMID 20709806)
- lipoxin A4 inhibits the reaction [Leukotriene D4 results in increased activity of PDGFRB protein] (PMID 12223454)
- [WEB 2086 binds to and results in decreased activity of PTAFR protein] which results in decreased susceptibility to lipoxin A4 (PMID 7602232)
- lipoxin A4 inhibits the reaction [Lipopolysaccharides affects the localization of RELA protein] (PMID 23063943)
- SELP protein affects the susceptibility to lipoxin A4 (PMID 7602232)
- lipoxin A4 inhibits the reaction [Lipopolysaccharides results in increased expression of TNF mRNA] (PMID 21575454, 23063943)
- lipoxin A4 inhibits the reaction [Lipopolysaccharides results in increased secretion of TNF protein] (PMID 21575454, 23063943)

Effects on cell and tissue processes:
- lipoxin A4 inhibits the reaction [8-hydroxy-11,12-epoxyeicosa-5,9,14-trienoic acid results in increased positive regulation of neutrophil migration], in Neutrophils (PMID 30102254)
